A biochemical reaction

## Equation
L-Selenocysteine + S-Adenosyl-L-methionine <=> Se-Methyl-L-selenocysteine + S-Adenosyl-L-homocysteine

## Compounds
- S-Adenosyl-L-methionine (C00019, C15H22N6O5S)
- S-Adenosyl-L-homocysteine (C00021, C14H20N6O5S)
- L-Selenocysteine (C05688, C3H7NO2Se)
- Se-Methyl-L-selenocysteine (C05689, C4H9NO2Se)

## Substrate-product pairs
- S-Adenosyl-L-methionine / S-Adenosyl-L-homocysteine (RC00003)
- L-Selenocysteine / Se-Methyl-L-selenocysteine (RC01241)

## Pathways
- Selenocompound metabolism (map00450)
- Metabolic pathways (map01100)

The reaction described above: S-adenosyl-L-methionine:thiol S-methyltransferase
KEGG reaction R04931

## Enzymes
- thiol S-methyltransferase (EC 2.1.1.9)
